Schematic representation of the inositol polyphosphate biosynthesis pathway in C. neoformans
Fungal Inositol Pyrophosphate IP7 Is Crucial for Metabolic Adaptation to the Host Environment and Pathogenicity. Sophie Lev, et al. mBio. 2015 May-Jun;6(3):e00531-15. PMC4453010, F10

Schematic representation of the inositol polyphosphate biosynthesis pathway in C. neoformans. Phospholipase C1 (Plc1) hydrolyzes PIP2 to produce IP3. Arg1 is a dual-specificity kinase converting IP3 to IP4 and IP4 to IP5. Ipk1 is the proposed IP5 kinase, providing IP6 as a substrate for Kcs1. Kcs1 is the major IP6 kinase generating PP-IP5 (IP7), and Asp1 is an IP7 kinase generating PP2-IP4 (IP8). The physiological roles of Kcs1-derived IP7 are indicated.

Candidate Homo sapiens genes, from OCR of the figure and alias matching: ARG1
